Dextroamphetamine (cpd04947) in ModelSEED biochemistry

formula C9H14N, charge 1, mass 136.0; SMILES C[C@H]([NH3+])Cc1ccccc1; InChIKey KWTSXDURSIMDCE-QMMMGPOBSA-O

Synonyms: (S)-amphetamine; D-amphetamine

KEGG C07884; MetaCyc CPD-7658

Formed in:
- H2O + (-)-Norephedrine => O2 + L-Ascorbate + H+ + Dextroamphetamine (rxn41241, EC 1.14.17.1)
- H2O + (2S)-2,6-diamino-N-[(2S)-1-phenylpropan-2-yl]hexanamide <=> L-Lysine + Dextroamphetamine (rxn46463)
Consumed in:
- O2 + 2 L-Ascorbate + Dextroamphetamine => H2O + 2 H+ + 2 Ascorbate radical + (-)-Norephedrine (rxn57966)